monoisononylphthalate (part 3 of 3)
Mus musculus, Comparative Toxicogenomics Database, MeSH C471400

- [monoethyl phthalate co-treated with mono-(2-ethylhexyl)phthalate co-treated with monobutyl phthalate co-treated with monoisononylphthalate co-treated with mono-isobutyl phthalate co-treated with mono-benzyl phthalate] affects the expression of RGCC mRNA (PMID 39752319)
- [monoethyl phthalate co-treated with mono-(2-ethylhexyl)phthalate co-treated with monobutyl phthalate co-treated with monoisononylphthalate co-treated with mono-isobutyl phthalate co-treated with mono-benzyl phthalate] affects the expression of RGS2 mRNA (PMID 39752319)
- [monoethyl phthalate co-treated with mono-(2-ethylhexyl)phthalate co-treated with monobutyl phthalate co-treated with monoisononylphthalate co-treated with mono-isobutyl phthalate co-treated with mono-benzyl phthalate] affects the expression of RND2 mRNA (PMID 39752319)
- [monoethyl phthalate co-treated with mono-(2-ethylhexyl)phthalate co-treated with monobutyl phthalate co-treated with monoisononylphthalate co-treated with mono-isobutyl phthalate co-treated with mono-benzyl phthalate] affects the expression of ROBO1 mRNA (PMID 39752319)
- [monoethyl phthalate co-treated with mono-(2-ethylhexyl)phthalate co-treated with monobutyl phthalate co-treated with monoisononylphthalate co-treated with mono-isobutyl phthalate co-treated with mono-benzyl phthalate] affects the expression of ROBO2 mRNA (PMID 39752319)
- [monoethyl phthalate co-treated with mono-(2-ethylhexyl)phthalate co-treated with monobutyl phthalate co-treated with monoisononylphthalate co-treated with mono-isobutyl phthalate co-treated with mono-benzyl phthalate] affects the expression of RPL18A mRNA (PMID 39752319)
- [monoethyl phthalate co-treated with mono-(2-ethylhexyl)phthalate co-treated with monobutyl phthalate co-treated with monoisononylphthalate co-treated with mono-isobutyl phthalate co-treated with mono-benzyl phthalate] affects the expression of RPL23A mRNA (PMID 39752319)
- [monoethyl phthalate co-treated with mono-(2-ethylhexyl)phthalate co-treated with monobutyl phthalate co-treated with monoisononylphthalate co-treated with mono-isobutyl phthalate co-treated with mono-benzyl phthalate] affects the expression of RPL7 mRNA (PMID 39752319)
- [monoethyl phthalate co-treated with mono-(2-ethylhexyl)phthalate co-treated with monobutyl phthalate co-treated with monoisononylphthalate co-treated with mono-isobutyl phthalate co-treated with mono-benzyl phthalate] affects the expression of RPLP0 mRNA (PMID 39752319)
- [monoethyl phthalate co-treated with mono-(2-ethylhexyl)phthalate co-treated with monobutyl phthalate co-treated with monoisononylphthalate co-treated with mono-isobutyl phthalate co-treated with mono-benzyl phthalate] affects the expression of RPS19 mRNA (PMID 39752319)
- [monoethyl phthalate co-treated with mono-(2-ethylhexyl)phthalate co-treated with monobutyl phthalate co-treated with monoisononylphthalate co-treated with mono-isobutyl phthalate co-treated with mono-benzyl phthalate] affects the expression of RPS20 mRNA (PMID 39752319)
- [monoethyl phthalate co-treated with mono-(2-ethylhexyl)phthalate co-treated with monobutyl phthalate co-treated with monoisononylphthalate co-treated with mono-isobutyl phthalate co-treated with mono-benzyl phthalate] affects the expression of S100B mRNA (PMID 39752319)
- [monoethyl phthalate co-treated with mono-(2-ethylhexyl)phthalate co-treated with monobutyl phthalate co-treated with monoisononylphthalate co-treated with mono-isobutyl phthalate co-treated with mono-benzyl phthalate] affects the expression of SASS6 mRNA (PMID 39752319)
- [monoethyl phthalate co-treated with mono-(2-ethylhexyl)phthalate co-treated with monobutyl phthalate co-treated with monoisononylphthalate co-treated with mono-isobutyl phthalate co-treated with mono-benzyl phthalate] affects the expression of SEC61B mRNA (PMID 39752319)
- [monoethyl phthalate co-treated with mono-(2-ethylhexyl)phthalate co-treated with monobutyl phthalate co-treated with monoisononylphthalate co-treated with mono-isobutyl phthalate co-treated with mono-benzyl phthalate] affects the expression of SEC61G mRNA (PMID 39752319)
- [monoethyl phthalate co-treated with mono-(2-ethylhexyl)phthalate co-treated with monobutyl phthalate co-treated with monoisononylphthalate co-treated with mono-isobutyl phthalate co-treated with mono-benzyl phthalate] affects the expression of SEMA3D mRNA (PMID 39752319)
- [monoethyl phthalate co-treated with mono-(2-ethylhexyl)phthalate co-treated with monobutyl phthalate co-treated with monoisononylphthalate co-treated with mono-isobutyl phthalate co-treated with mono-benzyl phthalate] affects the expression of SEMA3G mRNA (PMID 39752319)
- [monoethyl phthalate co-treated with mono-(2-ethylhexyl)phthalate co-treated with monobutyl phthalate co-treated with monoisononylphthalate co-treated with mono-isobutyl phthalate co-treated with mono-benzyl phthalate] affects the expression of SERPINE2 mRNA (PMID 39752319)
- [monoethyl phthalate co-treated with mono-(2-ethylhexyl)phthalate co-treated with monobutyl phthalate co-treated with monoisononylphthalate co-treated with mono-isobutyl phthalate co-treated with mono-benzyl phthalate] affects the expression of SESN3 mRNA (PMID 39752319)
- [monoethyl phthalate co-treated with mono-(2-ethylhexyl)phthalate co-treated with monobutyl phthalate co-treated with monoisononylphthalate co-treated with mono-isobutyl phthalate co-treated with mono-benzyl phthalate] affects the expression of SGO1 mRNA (PMID 39752319)
- [monoethyl phthalate co-treated with mono-(2-ethylhexyl)phthalate co-treated with monobutyl phthalate co-treated with monoisononylphthalate co-treated with mono-isobutyl phthalate co-treated with mono-benzyl phthalate] affects the expression of SGO2A mRNA (PMID 39752319)
- [monoethyl phthalate co-treated with mono-(2-ethylhexyl)phthalate co-treated with monobutyl phthalate co-treated with monoisononylphthalate co-treated with mono-isobutyl phthalate co-treated with mono-benzyl phthalate] affects the expression of SH3BGR mRNA (PMID 39752319)
- [monoethyl phthalate co-treated with mono-(2-ethylhexyl)phthalate co-treated with monobutyl phthalate co-treated with monoisononylphthalate co-treated with mono-isobutyl phthalate co-treated with mono-benzyl phthalate] affects the expression of SH3BP5 mRNA (PMID 39752319)
- [monoethyl phthalate co-treated with mono-(2-ethylhexyl)phthalate co-treated with mono-isobutyl phthalate co-treated with monoisononylphthalate co-treated with mono-benzyl phthalate] results in decreased expression of SKP2 mRNA (PMID 31884101)
- [monoethyl phthalate co-treated with mono-(2-ethylhexyl)phthalate co-treated with monobutyl phthalate co-treated with monoisononylphthalate co-treated with mono-isobutyl phthalate co-treated with mono-benzyl phthalate] affects the expression of SLC12A7 mRNA (PMID 39752319)
- [monoethyl phthalate co-treated with mono-(2-ethylhexyl)phthalate co-treated with monobutyl phthalate co-treated with monoisononylphthalate co-treated with mono-isobutyl phthalate co-treated with mono-benzyl phthalate] affects the expression of SLC30A4 mRNA (PMID 39752319)
- [monoethyl phthalate co-treated with mono-(2-ethylhexyl)phthalate co-treated with monobutyl phthalate co-treated with monoisononylphthalate co-treated with mono-isobutyl phthalate co-treated with mono-benzyl phthalate] affects the expression of SLC38A5 mRNA (PMID 39752319)
- [monoethyl phthalate co-treated with mono-(2-ethylhexyl)phthalate co-treated with monobutyl phthalate co-treated with monoisononylphthalate co-treated with mono-isobutyl phthalate co-treated with mono-benzyl phthalate] affects the expression of SLC5A4B mRNA (PMID 39752319)
- [monoethyl phthalate co-treated with mono-(2-ethylhexyl)phthalate co-treated with monobutyl phthalate co-treated with monoisononylphthalate co-treated with mono-isobutyl phthalate co-treated with mono-benzyl phthalate] affects the expression of SLC6A6 mRNA (PMID 39752319)
- [monoethyl phthalate co-treated with mono-(2-ethylhexyl)phthalate co-treated with monobutyl phthalate co-treated with monoisononylphthalate co-treated with mono-isobutyl phthalate co-treated with mono-benzyl phthalate] affects the expression of SLC7A8 mRNA (PMID 39752319)
- [monoethyl phthalate co-treated with mono-(2-ethylhexyl)phthalate co-treated with monobutyl phthalate co-treated with monoisononylphthalate co-treated with mono-isobutyl phthalate co-treated with mono-benzyl phthalate] affects the expression of SMOC2 mRNA (PMID 39752319)
- [monoethyl phthalate co-treated with mono-(2-ethylhexyl)phthalate co-treated with monobutyl phthalate co-treated with monoisononylphthalate co-treated with mono-isobutyl phthalate co-treated with mono-benzyl phthalate] affects the expression of SOBP mRNA (PMID 39752319)
- [monoethyl phthalate co-treated with mono-(2-ethylhexyl)phthalate co-treated with monobutyl phthalate co-treated with monoisononylphthalate co-treated with mono-isobutyl phthalate co-treated with mono-benzyl phthalate] affects the expression of SOX4 mRNA (PMID 39752319)
- [monobutyl phthalate co-treated with mono-benzyl phthalate co-treated with mono-(2-ethylhexyl)phthalate co-treated with monoisononylphthalate] results in increased expression of SOX9 mRNA (PMID 31015488)
- [monoethyl phthalate co-treated with mono-(2-ethylhexyl)phthalate co-treated with monobutyl phthalate co-treated with monoisononylphthalate co-treated with mono-isobutyl phthalate co-treated with mono-benzyl phthalate] affects the expression of SPC25 mRNA (PMID 39752319)
- [monoethyl phthalate co-treated with mono-(2-ethylhexyl)phthalate co-treated with monobutyl phthalate co-treated with monoisononylphthalate co-treated with mono-isobutyl phthalate co-treated with mono-benzyl phthalate] affects the expression of SRGAP3 mRNA (PMID 39752319)
- [monoethyl phthalate co-treated with mono-(2-ethylhexyl)phthalate co-treated with monobutyl phthalate co-treated with monoisononylphthalate co-treated with mono-isobutyl phthalate co-treated with mono-benzyl phthalate] affects the expression of SRSF5 mRNA (PMID 39752319)
- [monoethyl phthalate co-treated with mono-(2-ethylhexyl)phthalate co-treated with monobutyl phthalate co-treated with monoisononylphthalate co-treated with mono-isobutyl phthalate co-treated with mono-benzyl phthalate] affects the expression of SRSF6 mRNA (PMID 39752319)
- [monoethyl phthalate co-treated with mono-(2-ethylhexyl)phthalate co-treated with monobutyl phthalate co-treated with monoisononylphthalate co-treated with mono-isobutyl phthalate co-treated with mono-benzyl phthalate] affects the expression of SSBP3 mRNA (PMID 39752319)
- Colforsin inhibits the reaction [[monobutyl phthalate co-treated with mono-benzyl phthalate co-treated with mono-(2-ethylhexyl)phthalate co-treated with monoisononylphthalate] results in decreased expression of STAR mRNA] (PMID 31015488)
- [monobutyl phthalate co-treated with mono-benzyl phthalate co-treated with mono-(2-ethylhexyl)phthalate co-treated with monoisononylphthalate] results in decreased expression of STAR mRNA (PMID 31015488)
- [monoethyl phthalate co-treated with mono-(2-ethylhexyl)phthalate co-treated with monobutyl phthalate co-treated with monoisononylphthalate co-treated with mono-isobutyl phthalate co-treated with mono-benzyl phthalate] results in increased expression of STAR mRNA (PMID 39150890)
- [monoethyl phthalate co-treated with mono-(2-ethylhexyl)phthalate co-treated with mono-isobutyl phthalate co-treated with monoisononylphthalate co-treated with mono-benzyl phthalate] results in increased expression of STAR mRNA (PMID 31884101)
- [monoethyl phthalate co-treated with mono-(2-ethylhexyl)phthalate co-treated with monobutyl phthalate co-treated with monoisononylphthalate co-treated with mono-isobutyl phthalate co-treated with mono-benzyl phthalate] affects the expression of STXBP6 mRNA (PMID 39752319)
- [monoethyl phthalate co-treated with mono-(2-ethylhexyl)phthalate co-treated with monobutyl phthalate co-treated with monoisononylphthalate co-treated with mono-isobutyl phthalate co-treated with mono-benzyl phthalate] affects the expression of SULF2 mRNA (PMID 39752319)
- [monoethyl phthalate co-treated with mono-(2-ethylhexyl)phthalate co-treated with monobutyl phthalate co-treated with monoisononylphthalate co-treated with mono-isobutyl phthalate co-treated with mono-benzyl phthalate] affects the expression of SYBU mRNA (PMID 39752319)
- [monoethyl phthalate co-treated with mono-(2-ethylhexyl)phthalate co-treated with monobutyl phthalate co-treated with monoisononylphthalate co-treated with mono-isobutyl phthalate co-treated with mono-benzyl phthalate] affects the expression of TAC2 mRNA (PMID 39752319)
- [monoethyl phthalate co-treated with mono-(2-ethylhexyl)phthalate co-treated with monobutyl phthalate co-treated with monoisononylphthalate co-treated with mono-isobutyl phthalate co-treated with mono-benzyl phthalate] affects the expression of TACC3 mRNA (PMID 39752319)
- [monoethyl phthalate co-treated with mono-(2-ethylhexyl)phthalate co-treated with monobutyl phthalate co-treated with monoisononylphthalate co-treated with mono-isobutyl phthalate co-treated with mono-benzyl phthalate] affects the expression of TAFA4 mRNA (PMID 39752319)
- [monoethyl phthalate co-treated with mono-(2-ethylhexyl)phthalate co-treated with monobutyl phthalate co-treated with monoisononylphthalate co-treated with mono-isobutyl phthalate co-treated with mono-benzyl phthalate] affects the expression of TEDC1 mRNA (PMID 39752319)
- [monoethyl phthalate co-treated with mono-(2-ethylhexyl)phthalate co-treated with monobutyl phthalate co-treated with monoisononylphthalate co-treated with mono-isobutyl phthalate co-treated with mono-benzyl phthalate] affects the expression of THRB mRNA (PMID 39752319)
- [monoethyl phthalate co-treated with mono-(2-ethylhexyl)phthalate co-treated with monobutyl phthalate co-treated with monoisononylphthalate co-treated with mono-isobutyl phthalate co-treated with mono-benzyl phthalate] affects the expression of TMED5 mRNA (PMID 39752319)
- [monoethyl phthalate co-treated with mono-(2-ethylhexyl)phthalate co-treated with monobutyl phthalate co-treated with monoisononylphthalate co-treated with mono-isobutyl phthalate co-treated with mono-benzyl phthalate] affects the expression of TMEM171 mRNA (PMID 39752319)
- [monoethyl phthalate co-treated with mono-(2-ethylhexyl)phthalate co-treated with monobutyl phthalate co-treated with monoisononylphthalate co-treated with mono-isobutyl phthalate co-treated with mono-benzyl phthalate] affects the expression of TMEM212 mRNA (PMID 39752319)
- [monoethyl phthalate co-treated with mono-(2-ethylhexyl)phthalate co-treated with monobutyl phthalate co-treated with monoisononylphthalate co-treated with mono-isobutyl phthalate co-treated with mono-benzyl phthalate] affects the expression of TNFRSF9 mRNA (PMID 39752319)
- [monoethyl phthalate co-treated with mono-(2-ethylhexyl)phthalate co-treated with monobutyl phthalate co-treated with monoisononylphthalate co-treated with mono-isobutyl phthalate co-treated with mono-benzyl phthalate] affects the expression of TNIK mRNA (PMID 39752319)
- [monoethyl phthalate co-treated with mono-(2-ethylhexyl)phthalate co-treated with monobutyl phthalate co-treated with monoisononylphthalate co-treated with mono-isobutyl phthalate co-treated with mono-benzyl phthalate] affects the expression of TNS3 mRNA (PMID 39752319)
- [monoethyl phthalate co-treated with mono-(2-ethylhexyl)phthalate co-treated with monobutyl phthalate co-treated with monoisononylphthalate co-treated with mono-isobutyl phthalate co-treated with mono-benzyl phthalate] affects the expression of TPST2 mRNA (PMID 39752319)
- [monoethyl phthalate co-treated with mono-(2-ethylhexyl)phthalate co-treated with monobutyl phthalate co-treated with monoisononylphthalate co-treated with mono-isobutyl phthalate co-treated with mono-benzyl phthalate] affects the expression of TPX2 mRNA (PMID 39752319)
- [monoethyl phthalate co-treated with mono-(2-ethylhexyl)phthalate co-treated with monobutyl phthalate co-treated with monoisononylphthalate co-treated with mono-isobutyl phthalate co-treated with mono-benzyl phthalate] affects the expression of TROAP mRNA (PMID 39752319)
- [monoethyl phthalate co-treated with mono-(2-ethylhexyl)phthalate co-treated with monobutyl phthalate co-treated with monoisononylphthalate co-treated with mono-isobutyl phthalate co-treated with mono-benzyl phthalate] affects the expression of TSPAN18 mRNA (PMID 39752319)
- [monoethyl phthalate co-treated with mono-(2-ethylhexyl)phthalate co-treated with monobutyl phthalate co-treated with monoisononylphthalate co-treated with mono-isobutyl phthalate co-treated with mono-benzyl phthalate] affects the expression of TTC39B mRNA (PMID 39752319)
- [monoethyl phthalate co-treated with mono-(2-ethylhexyl)phthalate co-treated with monobutyl phthalate co-treated with monoisononylphthalate co-treated with mono-isobutyl phthalate co-treated with mono-benzyl phthalate] affects the expression of TWIST2 mRNA (PMID 39752319)
- [monoethyl phthalate co-treated with mono-(2-ethylhexyl)phthalate co-treated with monobutyl phthalate co-treated with monoisononylphthalate co-treated with mono-isobutyl phthalate co-treated with mono-benzyl phthalate] affects the expression of UBASH3B mRNA (PMID 39752319)
- [monoethyl phthalate co-treated with mono-(2-ethylhexyl)phthalate co-treated with monobutyl phthalate co-treated with monoisononylphthalate co-treated with mono-isobutyl phthalate co-treated with mono-benzyl phthalate] affects the expression of UBE2C mRNA (PMID 39752319)
- [monoethyl phthalate co-treated with mono-(2-ethylhexyl)phthalate co-treated with monobutyl phthalate co-treated with monoisononylphthalate co-treated with mono-isobutyl phthalate co-treated with mono-benzyl phthalate] affects the expression of UBE2I mRNA (PMID 39752319)
- [monoethyl phthalate co-treated with mono-(2-ethylhexyl)phthalate co-treated with monobutyl phthalate co-treated with monoisononylphthalate co-treated with mono-isobutyl phthalate co-treated with mono-benzyl phthalate] affects the expression of UBE2J1 mRNA (PMID 39752319)
- [monoethyl phthalate co-treated with mono-(2-ethylhexyl)phthalate co-treated with monobutyl phthalate co-treated with monoisononylphthalate co-treated with mono-isobutyl phthalate co-treated with mono-benzyl phthalate] affects the expression of VEGFA mRNA (PMID 39752319)
- [monoethyl phthalate co-treated with mono-(2-ethylhexyl)phthalate co-treated with monobutyl phthalate co-treated with monoisononylphthalate co-treated with mono-isobutyl phthalate co-treated with mono-benzyl phthalate] affects the expression of WNT10B mRNA (PMID 39752319)
- [monoethyl phthalate co-treated with mono-(2-ethylhexyl)phthalate co-treated with monobutyl phthalate co-treated with monoisononylphthalate co-treated with mono-isobutyl phthalate co-treated with mono-benzyl phthalate] affects the expression of WNT4 mRNA (PMID 39752319)
- [monoethyl phthalate co-treated with mono-(2-ethylhexyl)phthalate co-treated with monobutyl phthalate co-treated with monoisononylphthalate co-treated with mono-isobutyl phthalate co-treated with mono-benzyl phthalate] affects the expression of WNT5A mRNA (PMID 39752319)
- [monoethyl phthalate co-treated with mono-(2-ethylhexyl)phthalate co-treated with monobutyl phthalate co-treated with monoisononylphthalate co-treated with mono-isobutyl phthalate co-treated with mono-benzyl phthalate] affects the expression of YBX1 mRNA (PMID 39752319)
- [monoethyl phthalate co-treated with mono-(2-ethylhexyl)phthalate co-treated with monobutyl phthalate co-treated with monoisononylphthalate co-treated with mono-isobutyl phthalate co-treated with mono-benzyl phthalate] affects the expression of ZC3H12C mRNA (PMID 39752319)
- [monoethyl phthalate co-treated with mono-(2-ethylhexyl)phthalate co-treated with monobutyl phthalate co-treated with monoisononylphthalate co-treated with mono-isobutyl phthalate co-treated with mono-benzyl phthalate] affects the expression of ZFP277 mRNA (PMID 39752319)
- [monoethyl phthalate co-treated with mono-(2-ethylhexyl)phthalate co-treated with monobutyl phthalate co-treated with monoisononylphthalate co-treated with mono-isobutyl phthalate co-treated with mono-benzyl phthalate] affects the expression of ZFP322A mRNA (PMID 39752319)
- [monoethyl phthalate co-treated with mono-(2-ethylhexyl)phthalate co-treated with monobutyl phthalate co-treated with monoisononylphthalate co-treated with mono-isobutyl phthalate co-treated with mono-benzyl phthalate] affects the expression of ZFP36 mRNA (PMID 39752319)
- [monoethyl phthalate co-treated with mono-(2-ethylhexyl)phthalate co-treated with monobutyl phthalate co-treated with monoisononylphthalate co-treated with mono-isobutyl phthalate co-treated with mono-benzyl phthalate] affects the expression of ZPLD1 mRNA (PMID 39752319)

Effects on cell and tissue processes:
- [monoethyl phthalate co-treated with mono-(2-ethylhexyl)phthalate co-treated with mono-isobutyl phthalate co-treated with monoisononylphthalate co-treated with mono-benzyl phthalate] results in increased androstenedione secretion, in Ovarian Follicle (PMID 31884101)
- [[monoethyl phthalate co-treated with mono-(2-ethylhexyl)phthalate co-treated with mono-isobutyl phthalate co-treated with monoisononylphthalate co-treated with mono-benzyl phthalate] results in increased androstenedione secretion] which results in increased secretion of Androstenedione, in Ovarian Follicle (PMID 31884101)
- [monoethyl phthalate co-treated with mono-(2-ethylhexyl)phthalate co-treated with mono-isobutyl phthalate co-treated with monoisononylphthalate co-treated with mono-benzyl phthalate] results in decreased antral ovarian follicle growth, in Ovarian Follicle (PMID 31884101)
- [monoethyl phthalate co-treated with mono-(2-ethylhexyl)phthalate co-treated with mono-isobutyl phthalate co-treated with monoisononylphthalate co-treated with mono-benzyl phthalate] results in increased dehydroepiandrosterone secretion, in Ovarian Follicle (PMID 31884101)
- [[monoethyl phthalate co-treated with mono-(2-ethylhexyl)phthalate co-treated with mono-isobutyl phthalate co-treated with monoisononylphthalate co-treated with mono-benzyl phthalate] results in increased dehydroepiandrosterone secretion] which results in increased secretion of Dehydroepiandrosterone, in Ovarian Follicle (PMID 31884101)
- [monoethyl phthalate co-treated with mono-(2-ethylhexyl)phthalate co-treated with mono-isobutyl phthalate co-treated with monoisononylphthalate co-treated with mono-benzyl phthalate] results in increased estradiol secretion, in Ovarian Follicle (PMID 31884101)
- [[monoethyl phthalate co-treated with mono-(2-ethylhexyl)phthalate co-treated with mono-isobutyl phthalate co-treated with monoisononylphthalate co-treated with mono-benzyl phthalate] results in increased estradiol secretion] which results in increased secretion of Estradiol, in Ovarian Follicle (PMID 31884101)
- [monoethyl phthalate co-treated with mono-(2-ethylhexyl)phthalate co-treated with monobutyl phthalate co-treated with monoisononylphthalate co-treated with mono-isobutyl phthalate co-treated with mono-benzyl phthalate] affects granulosa cell differentiation, in Granulosa Cells (PMID 39752319)
- [monobutyl phthalate co-treated with mono-benzyl phthalate co-treated with mono-(2-ethylhexyl)phthalate co-treated with monoisononylphthalate] results in increased negative regulation of ovarian follicle development, in Ovary, Ovarian Follicle (PMID 31015488)
- [monobutyl phthalate co-treated with mono-benzyl phthalate co-treated with mono-(2-ethylhexyl)phthalate co-treated with monoisononylphthalate] results in increased positive regulation of estradiol secretion, in Blood, Serum (PMID 31015488)
- [monobutyl phthalate co-treated with mono-benzyl phthalate co-treated with mono-(2-ethylhexyl)phthalate co-treated with monoisononylphthalate] results in increased positive regulation of luteinizing hormone secretion, in Blood, Serum (PMID 31015488)
- [monobutyl phthalate co-treated with mono-benzyl phthalate co-treated with mono-(2-ethylhexyl)phthalate co-treated with monoisononylphthalate] results in increased positive regulation of testosterone secretion, in Blood, Serum (PMID 31015488)
- [monoethyl phthalate co-treated with mono-(2-ethylhexyl)phthalate co-treated with mono-isobutyl phthalate co-treated with monoisononylphthalate co-treated with mono-benzyl phthalate] results in increased progesterone secretion, in Ovarian Follicle (PMID 31884101)
- [[monoethyl phthalate co-treated with mono-(2-ethylhexyl)phthalate co-treated with mono-isobutyl phthalate co-treated with monoisononylphthalate co-treated with mono-benzyl phthalate] results in increased progesterone secretion] which results in increased secretion of Progesterone, in Ovarian Follicle (PMID 31884101)
- [monobutyl phthalate co-treated with mono-benzyl phthalate co-treated with mono-(2-ethylhexyl)phthalate co-treated with monoisononylphthalate] affects regulation of steroid biosynthetic process, in Gonads, Testis, Ovary (PMID 31015488)
- [monobutyl phthalate co-treated with mono-benzyl phthalate co-treated with mono-(2-ethylhexyl)phthalate co-treated with monoisononylphthalate] results in increased reproductive senescence, in Ovary (PMID 31015488)
- [monobutyl phthalate co-treated with mono-benzyl phthalate co-treated with mono-(2-ethylhexyl)phthalate co-treated with monoisononylphthalate] results in decreased seminiferous tubule development, in Gonads, Testis, Seminiferous Tubules (PMID 31015488)
- [monoethyl phthalate co-treated with mono-(2-ethylhexyl)phthalate co-treated with mono-isobutyl phthalate co-treated with monoisononylphthalate co-treated with mono-benzyl phthalate] affects steroid hormone secretion, in Ovarian Follicle (PMID 31884101)
- [[monoethyl phthalate co-treated with mono-(2-ethylhexyl)phthalate co-treated with mono-isobutyl phthalate co-treated with monoisononylphthalate co-treated with mono-benzyl phthalate] affects steroid hormone secretion] which results in increased secretion of Androstenedione, in Ovarian Follicle (PMID 31884101)
- [[monoethyl phthalate co-treated with mono-(2-ethylhexyl)phthalate co-treated with mono-isobutyl phthalate co-treated with monoisononylphthalate co-treated with mono-benzyl phthalate] affects steroid hormone secretion] which results in increased secretion of Dehydroepiandrosterone, in Ovarian Follicle (PMID 31884101)
- [[monoethyl phthalate co-treated with mono-(2-ethylhexyl)phthalate co-treated with mono-isobutyl phthalate co-treated with monoisononylphthalate co-treated with mono-benzyl phthalate] affects steroid hormone secretion] which results in increased secretion of Estradiol, in Ovarian Follicle (PMID 31884101)
- [[monoethyl phthalate co-treated with mono-(2-ethylhexyl)phthalate co-treated with mono-isobutyl phthalate co-treated with monoisononylphthalate co-treated with mono-benzyl phthalate] affects steroid hormone secretion] which results in increased secretion of Pregnenolone, in Ovarian Follicle (PMID 31884101)
- [[monoethyl phthalate co-treated with mono-(2-ethylhexyl)phthalate co-treated with mono-isobutyl phthalate co-treated with monoisononylphthalate co-treated with mono-benzyl phthalate] affects steroid hormone secretion] which results in increased secretion of Progesterone, in Ovarian Follicle (PMID 31884101)
- [[monoethyl phthalate co-treated with mono-(2-ethylhexyl)phthalate co-treated with mono-isobutyl phthalate co-treated with monoisononylphthalate co-treated with mono-benzyl phthalate] affects steroid hormone secretion] which results in increased secretion of Testosterone, in Ovarian Follicle (PMID 31884101)
- [monoethyl phthalate co-treated with mono-(2-ethylhexyl)phthalate co-treated with mono-isobutyl phthalate co-treated with monoisononylphthalate co-treated with mono-benzyl phthalate] results in increased testosterone secretion, in Ovarian Follicle (PMID 31884101)
- [[monoethyl phthalate co-treated with mono-(2-ethylhexyl)phthalate co-treated with mono-isobutyl phthalate co-treated with monoisononylphthalate co-treated with mono-benzyl phthalate] results in increased testosterone secretion] which results in increased secretion of Testosterone, in Ovarian Follicle (PMID 31884101)
